Regulon: FMN regulon
Species: Roseovarius nubinhibens ISM
Database: RegPrecise 3
Biological process: Riboflavin biosynthesis
Effector: Flavin mononucleotide
Regulator family: RF00050
Regulog: FMN - Rhodobacterales
Regulator type: RNA regulatory element
Size: 1 genes in 1 operons
Method: comparative genomics reconstruction; positions are relative to the first gene's start codon

Regulated operons:
Operon ribH2
  Element: GCGGCACTCTCAGGG... at -226 (score 93.8)
  ribH2 (ISM_10606): 6,7-dimethyl-8-ribityllumazine synthase (EC 2.5.1.9)
